MNXR123377: reaction in the MetaNetX namespace

Reaction: N(7)-methyl-GTP + H2O = diphosphate + N(7)-methyl-GMP + H(+)
Mass and charge balanced.
Compounds:
- N(7)-methyl-GTP (MNXM1100465; chebi:87133), C11H15N5O14P3, charge -3, SMILES C[N+]1=CN([C@@H]2O[C@H](COP(=O)([O-])OP(=O)([O-])OP(=O)([O-])[O-])[C@@H](O)[C@H]2O)C2=C1C(=O)NC(N)=N2
- H2O (WATER; mnx:WATER), H2O, charge 0, SMILES [H]O[H]
- diphosphate (MNXM11; chebi:33019), HO7P2, charge -3, SMILES [H]OP(=O)([O-])OP(=O)([O-])[O-]
- N(7)-methyl-GMP (MNXM1314; chebi:58285), C11H15N5O8P, charge -1, SMILES C[N+]1=CN([C@@H]2O[C@H](COP(=O)([O-])[O-])[C@@H](O)[C@H]2O)C2=C1C(=O)NC(N)=N2
- H(+) (MNXM1; mnx:PROTON), H, charge 1, SMILES [H+]

The same reaction in each source database:
- MetaCyc RXN0-7079: m7GTP + H2O => N7-methylguanosine 5'-phosphate + diphosphate + H+
- Rhea 58744: N(7)-methyl-GTP + H2O = N(7)-methyl-GMP + diphosphate + H(+)
- ModelSEED rxn41424: H2O + 7-methyl-GTP = PPi + 2 H+ + 7-Methylguanosine 5'-phosphate
